Pathway: tRNA modification
Organism: Aeromonas hydrophila subsp. hydrophila (strain ATCC 7966 / DSM 30187 / BCRC 13018 / CCUG 14551 / JCM 1027 / KCTC 2358 / NCIMB 9240 / NCTC 8049)

Class: tRNA modification

Member: tRNA-cytidine(32) 2-sulfurtransferase, gene ttcA (AHA_2305), UniProt A0KKM7, EC 2.8.1.-
  cytidine(32) in tRNA + S-sulfanyl-L-cysteinyl-[cysteine desulfurase] + AH2 + ATP => 2-thiocytidine(32) in tRNA + L-cysteinyl-[cysteine desulfurase] + A + AMP + diphosphate + H(+) [RHEA:57048]
  Cofactors: Mg(2+), [4Fe-4S] cluster
  Location: Cytoplasm
  Function: Catalyzes the ATP-dependent 2-thiolation of cytidine in position 32 of tRNA, to form 2-thiocytidine (s(2)C32). The sulfur atoms are provided by the cysteine/cysteine desulfurase (IscS) system.
  Evidence for the pathway: by sequence model
